KCNH3 (Homo sapiens): relations recorded in HumanCyc
Pathway Commons derived these pairs by rule from the database's reactions. Any PMIDs belong to those reactions, and may not test the pair.

KCNH3 catalyses a step that follows the step catalysed by SLC24A1.
KCNH3 catalyses a step that precedes the step catalysed by SLC24A1.
KCNH3 controls transport of the chemical potassium(1+) [PMID 9023774, 9230439, 9452476, 9831708, 10025409, 10219239 and 51 more].